Category: Apraxia, Developmental Verbal
Organism: Homo sapiens
Source: DisGeNet, disease

Members (2):
1. BCL11A, FOXP2